ISCA1: innate immunity interactions
Curated in InnateDB. Organism: Homo sapiens.

- ZMAT3 interacts with ISCA1 (physical association). anti tag coimmunoprecipitation, epithelial cell, embryonic kidney cell line, PMID 26186194